MNXR130681: tyrosinase

Reaction: 2 4-Methyl-o-benzoquinone (MNXM166412) + 2 H2O (WATER) = O2 (MNXM735438) + 2 4-methylcatechol (MNXM961)
Mass and charge balanced.
EC numbers: 1.14.18.1 (tyrosinase)

The same reaction in each source database:
- SABIO-RK 11652: O2 + 2 4-Methylcatechol = 2 H2O + 2 4-Methyl-o-benzoquinone
